Ortholog: valyl-tRNA synthetase
KEGG ortholog K01873
Symbol: VARS, valS
EC: 6.1.1.9

## Reactions catalysed
ATP + L-Valine + tRNA(Val) <=> AMP + Diphosphate + L-Valyl-tRNA(Val) (R03665)

## Pathways
Aminoacyl-tRNA biosynthesis (map00970)

## Diseases
Combined oxidative phosphorylation deficiency (H00891)
Neurodevelopmental disorder with aminoacyl-tRNA synthetase defect (H02709)

## Functional classification
KEGG Orthology (KO) > Brite Hierarchies > Protein families: metabolism > Amino acid related enzymes
KEGG Orthology (KO) > Brite Hierarchies > Protein families: genetic information processing > Transfer RNA biogenesis
Enzymes > 6. Ligases > 6.1  Forming carbon-oxygen bonds > 6.1.1  Ligases forming aminoacyl-tRNA and related compounds > 6.1.1.9  valine---tRNA ligase
Amino acid related enzymes > Aminoacyl-tRNA synthetase > Class I (U)
Transfer RNA biogenesis > Eukaryotic type > Aminoacyl-tRNA synthetases (AARSs) > Other AARSs
Transfer RNA biogenesis > Prokaryotic type > Aminoacyl-tRNA synthetases (AARSs) > Other AARSs
Aminoacyl-tRNA synthetases [br01613.html] > Aminoacyl-tRNA synthetases in prokaryotes and eukaryotes

## Genes in model organisms
Homo sapiens (human): VARS2, VARS1
Mus musculus (house mouse): Vars1, Vars2
Drosophila melanogaster (fruit fly): ValRS, ValRS-m
Caenorhabditis elegans (nematode): glp-4, vars-1
Saccharomyces cerevisiae (budding yeast): VAS1
Arabidopsis thaliana (thale cress): TWN2, AT1G27160, EMB2247
Escherichia coli K-12 MG1655: valS
Bacillus subtilis subsp. subtilis 168: valS
Rattus norvegicus (rat): Vars1, Vars2
Danio rerio (zebrafish): vars2, vars1
Schizosaccharomyces pombe (fission yeast): vrs1, vrs2
Oryza sativa japonica (Japanese rice): 4332758, 4333799, 4342467, 9267455
Mycobacterium tuberculosis H37Rv: valS
Pseudomonas aeruginosa PAO1: valS
Synechocystis sp. PCC 6803: valS

## Cross-references
COG: COG0525
GO: 0004832

## References
Zhang JZ and Somerville CR. Suspensor-derived polyembryony caused by altered expression of valyl-tRNA synthetase in the twn2 mutant of Arabidopsis. Proc Natl Acad Sci U S A 94:7349-55 (1997) PMID:9207094
Ling J et al. Aminoacyl-tRNA synthesis and translational quality control. Annu Rev Microbiol 63:61-78 (2009) doi:10.1146/annurev.micro.091208.073210
